Reaction: glycine + ATP + L-glutamate = ADP + gamma-Glu-Gly + phosphate
Mass and charge balanced.
Compounds:
- glycine (MNXM29; chebi:57305), C2H5NO2, charge 0, SMILES [NH3+]CC(=O)[O-]
- ATP (MNXM3; chebi:30616), C10H12N5O13P3, charge -4, SMILES NC1=NC=NC2=C1N=CN2[C@@H]1O[C@H](COP(=O)([O-])OP(=O)([O-])OP(=O)([O-])[O-])[C@@H](O)[C@H]1O
- L-glutamate (MNXM741173; chebi:29985), C5H8NO4, charge -1, SMILES [NH3+][C@@H](CCC(=O)[O-])C(=O)[O-]
- ADP (MNXM40333; chebi:456216), C10H12N5O10P2, charge -3, SMILES NC1=NC=NC2=C1N=CN2[C@@H]1O[C@H](COP(=O)([O-])OP(=O)([O-])[O-])[C@@H](O)[C@H]1O
- gamma-Glu-Gly (MNXM727618; chebi:73845), C7H12N2O5, charge 0, SMILES N[C@@H](CCC(=O)NCC(=O)O)C(=O)O
- phosphate (MNXM9; chebi:43474), HO4P, charge -2, SMILES [H]OP(=O)([O-])[O-]

The same reaction in each source database:
- SABIO-RK: ATP + Glycine + L-Glutamate = ADP + Phosphate + L-gamma-Glutamylglycine

Names: glutamate--cysteine ligase
EC numbers: 6.3.2.2 (glutamate--cysteine ligase)
Source identifiers: SABIO-RK 7214
MetaNetX MNXR133288
